Complex: Kv4.3-Dpp6 channel complex
Organism: Rattus norvegicus
Source: CORUM 5.0

Subunits:
Dpp6
Kcnd3